Reaction: [(3R)-hydroxybutanoate](n) (MNXM1088902) + H2O (WATER) = [(3R)-hydroxybutanoate](n-1) (MNXM1088909) + (R)-3-hydroxybutanoate (MNXM1104965)
Not balanced or not checked.
Compounds:
- [(3R)-hydroxybutanoate](n) (MNXM1088902; rheaP:14464)
- H2O (WATER; mnx:WATER), H2O, charge 0, SMILES [H]O[H]
- [(3R)-hydroxybutanoate](n-1) (MNXM1088909; rheaP:14518)
- (R)-3-hydroxybutanoate (MNXM1104965; chebi:10983), C4H7O3, charge -1, SMILES C[C@@H](O)CC(=O)[O-]

The same reaction in each source database:
- Rhea: [(3R)-hydroxybutanoate](n) + H2O = [(3R)-hydroxybutanoate](n-1) + (R)-3-hydroxybutanoate + H(+)

Names: poly(3-hydroxybutyrate) depolymerase
EC numbers: 3.1.1.75 (poly(3-hydroxybutyrate) depolymerase)
Source identifiers: Rhea 11248
MetaNetX MNXR165453
